DYNLT5
Organism: Homo sapiens
Identifier: Q8N7M0
Protein name: Dynein light chain Tctex-type 5

Regulation collected from pathway and interaction resources:
FOXP3 (Forkhead box protein P3) regulates transcription of DYNLT5 [HTRIdb; PMID 20554955]

Intercellular roles and location: intracellular